Relations of Homo sapiens FAM156A in Comparative Toxicogenomics Database, through Pathway Commons
Pathway Commons computed the links between genes from records about chemicals. Many just mean that two genes share a chemical or a treatment in the cited papers.

FAM156A has its expression controlled by INS [PMID 28628672].
FAM156A is affected by 17beta-estradiol [PMID 31614463]; 3-isobutyl-1-methyl-7H-xanthine [PMID 28628672]; 4,4'-sulfonyldiphenol [PMID 34979203]; Arsenic [PMID 21291286]; CGP 52608 [PMID 28238834]; FR900359 [PMID 37730182]; N(alpha)-methyl-L-tryptophan [PMID 31054353]; all-trans-retinoic acid [PMID 33167477]; bisphenol F [PMID 28628672]; butanal [PMID 26079696]; calcitriol [PMID 21592394]; copper(II) sulfate [PMID 19549813]; cyclosporin A [PMID 27989131]; dexamethasone [PMID 28628672]; hydralazine [PMID 17183730]; hydrogen peroxide [PMID 20044591]; indometacin [PMID 28628672]; menadione [PMID 20044591]; ozone [PMID 35430440]; testosterone [PMID 21592394]; urethane [PMID 28818685]; valproic acid [PMID 17183730].
FAM156A is in a complex with RORA.